Organism: Homo sapiens
Source: OmniPath curated transcription factor targets

Targets, with the resources that list them (1):
- INO80B (INO80 complex subunit B): KEGG

Transcription factor: HHIP (hedgehog interacting protein)
